# 3-oxo-5alpha-steroid 4-dehydrogenase (NADP+)
EC 1.3.1.22
Class: Oxidoreductases > Acting on the CH-CH group of donors > With NAD+ or NADP+ as acceptor
Systematic name: 3-oxo-5alpha-steroid:NADP+ Delta4-oxidoreductase
Also called: cholestenone 5alpha-reductase; testosterone Delta4-5alpha-reductase; steroid 5alpha-reductase; 3-oxosteroid Delta4-dehydrogenase; 5alpha-reductase; steroid 5alpha-hydrogenase; 3-oxosteroid 5alpha-reductase; testosterone Delta4-hydrogenase; 4-ene-3-oxosteroid 5alpha-reductase; reduced nicotinamide adenine dinucleotide phosphate:Delta4-3-ketosteroid 5alpha-oxidoreductase; 4-ene-5alpha-reductase; Delta4-3-ketosteroid 5alpha-oxidoreductase; cholest-4-en-3-one 5alpha-reductase; testosterone 5alpha-reductase; 3-oxo-5alpha-steroid 4-dehydrogenase

Reaction
* a 3-oxo-5alpha-steroid + NADP+ = a 3-oxo-Delta4-steroid + NADPH + H+

Reactions in KEGG
* 5alpha-Pregnane-3,20-dione + NADP+ <=> Progesterone + NADPH + H+ (R02208)
* Dihydrotestosterone + NADP+ <=> Testosterone + NADPH + H+ (R02497)
* 5alpha-Cholestan-3-one + NADP+ <=> Cholest-4-en-3-one + NADPH + H+ (R02610)
* 4,5alpha-Dihydrocortisone + NADP+ <=> Cortisone + NADPH + H+ (R02892)
* Campest-4-en-3-one + NADPH + H+ <=> 5alpha-Campestan-3-one + NADP+ (R07429)
* (22S)-22-Hydroxycampest-4-en-3-one + NADPH + H+ <=> 22alpha-Hydroxy-5alpha-campestan-3-one + NADP+ (R07447)
* 11-Deoxycorticosterone + NADPH + H+ <=> 5alpha-Dihydrodeoxycorticosterone + NADP+ (R08954)
* 5alpha-Androstane-3,17-dione + NADP+ <=> Androstenedione + NADPH + H+ (R10242)
* 3-Oxo-5alpha-steroid + NADP+ <=> 3-Oxo-Delta4-steroid + NADPH + H+ (R13214)
* 5alpha-Pregnan-17alpha-ol-3,20-dione + NADP+ <=> 17alpha-Hydroxyprogesterone + NADPH + H+ (R13215)

Substrates
* 3-oxo-5alpha-steroid; NADP+

Products
* 3-oxo-Delta4-steroid; NADPH; H+

Pathways
* Steroid hormone biosynthesis (map00140)
* Brassinosteroid biosynthesis (map00905)
* Metabolic pathways (map01100)
* Biosynthesis of secondary metabolites (map01110)

Comment
* The enzyme catalyses the conversion of assorted 3-oxo-Delta4 steroids into their corresponding 5alpha form. Substrates for the mammalian enzyme include testosterone, progesterone, and corticosterone. Substrates for the plant enzyme are brassinosteroids such as campest-4-en-3-one and (22alpha)-hydroxy-campest-4-en-3-one. cf. EC 1.3.99.5, 3-oxo-5alpha-steroid 4-dehydrogenase (acceptor).

Orthologs
* steroid 5-alpha-reductase (DET2, K09591): Arabidopsis DET2
* 3-oxo-5-alpha-steroid 4-dehydrogenase 1 (SRD5A1, K12343): human SRD5A1
* 3-oxo-5-alpha-steroid 4-dehydrogenase 2 (SRD5A2, K12344): human SRD5A2
* 3-oxo-5-alpha-steroid 4-dehydrogenase 3 / polyprenol reductase (SRD5A3, K12345): human SRD5A3; budding yeast DFG10; Arabidopsis AT1G72590, AT2G16530

History
* EC 1.3.1.22 created 1972, modified 2012

References
* LEVY HR and TALALAY P. Bacterial oxidation of steroids. II. Studies on the enzymatic mechanism of ring A dehydrogenation. J Biol Chem 234:2014-21 (1959) PMID:13673006
* Shefer S et al. Studies on the biosynthesis of 5-alpha-cholestan-3-beta-ol. I. Cholestenone 5-alpha-reductase of rat liver. J Biol Chem 241:946-52 (1966) PMID:5907469
* Cheng YJ and Karavolas HJ. Properties and subcellular distribution of delta4-steroid (progesterone) 5alpha-reductase in rat anterior pituitary. Steroids 26:57-71 (1975) PMID:1166484
* Sargent NS and Habib FK. Partial purification of human prostatic 5 alpha-reductase (3-oxo-5 alpha-steroid:NADP+ 4-ene-oxido-reductase; EC 1.3.1.22) in a stable and active form. J Steroid Biochem Mol Biol 38:73-7 (1991) PMID:1705142
* Quemener E et al. Purification of testosterone 5 alpha-reductase from human prostate by a four-step chromatographic procedure. Steroids 59:712-8 (1994) PMID:7900170
* Poletti A et al. Identification of type 1 5alpha-reductase in myelin membranes of male and female  rat brain. Mol Cell Endocrinol 129:181-90 (1997) PMID:9202401
* Li J et al. Conservation of function between mammalian and plant steroid 5alpha-reductases. Proc Natl Acad Sci U S A 94:3554-9 (1997) PMID:9108014
* Rosati F et al. 5alpha-Reductase activity in Lycopersicon esculentum: cloning and functional characterization of LeDET2 and evidence of the presence of two isoenzymes. J Steroid Biochem Mol Biol 96:287-99 (2005) PMID:15993049
